A biochemical reaction

Equation:
Deoxyguanosine + Orthophosphate <=> Guanine + 2-Deoxy-D-ribose 1-phosphate

Compounds:
  Orthophosphate (C00009, H3PO4)
  Guanine (C00242, C5H5N5O)
  Deoxyguanosine (C00330, C10H13N5O4)
  2-Deoxy-D-ribose 1-phosphate (C00672, C5H11O7P)

Substrate-product pairs:
  Guanine / Deoxyguanosine (RC00063)

Pathways:
  Purine metabolism (map00230)
  Metabolic pathways (map01100)
  Nucleotide metabolism (map01232)

Name of this reaction: deoxyguanosine:orthophosphate ribosyltransferase
KEGG reaction R01969

Enzymes:
  purine-nucleoside phosphorylase (EC 2.4.2.1)
  2.4.2.24 1,4-beta-D-xylan synthase (EC 2.4.2.4)

Orthologs:
  purine-nucleoside phosphorylase (punA, PNP, K03783): human PNP; budding yeast PNP1; E. coli xapA
  purine-nucleoside phosphorylase (deoD, K03784): E. coli deoD

Cross-references:
  RHEA: 27741
